A biochemical reaction

Equation
UDP-glucose + Sinapate <=> UDP + 4-O-beta-D-Glucosyl-sinapate

Compounds
* UDP (C00015, C9H14N2O12P2)
* UDP-glucose (C00029, C15H24N2O17P2)
* Sinapate (C00482, C11H12O5)
* 4-O-beta-D-Glucosyl-sinapate (C02919, C17H22O10)

Substrate-product pairs
* UDP / UDP-glucose (RC00005)
* Sinapate / 4-O-beta-D-Glucosyl-sinapate (RC00171)

The reaction described above: UDPglucose:sinapate 4-O-beta-D-glucosyltransferase
KEGG reaction R08533

Enzymes
* hydroxycinnamate 4-beta-glucosyltransferase (EC 2.4.1.126)
